EC 5.1.2.6: isocitrate epimerase

Reaction catalysed:
- D-threo-isocitrate = D-erythro-isocitrate
Comments:
- (1R,2S)-1-hydroxypropane-1,2,3-tricarboxylate is the commonly occurring isomer of isocitrate.
Class: Isomerases (EC 5.-.-.-) > Racemases and epimerases (EC 5.1.-.-) > Acting on hydroxy acids and derivatives (EC 5.1.2.-)
Rhea reactions: D-threo-isocitrate = D-erythro-isocitrate (RHEA:10820)
